CUL3 (SGD:S000003235)
GO-CAM causal activity model. Organism: Saccharomyces cerevisiae S288C.

Annotated activities:
- CUL3 acts in ubiquitin-dependent protein catabolic process [PMID 17296727]
- CUL3 has ubiquitin-protein transferase activity [PMID 12676951]
Other statements:
- CUL3 (contributes to ubiquitin-protein transferase activity (part of cellular response to UV; input RAD4)) [PMID 16675952]
- CUL3 (located in cytoplasm) [PMID 14562095]
- CUL3 (located in nucleus) [PMID 14562095]
- CUL3 (part of Cul3-RING ubiquitin ligase complex) [PMID 16675952]